Genistein (part 3 of 5)
Rattus norvegicus, Comparative Toxicogenomics Database, MeSH D019833

- [bisphenol A co-treated with Genistein] results in increased methylation of KCNJ12 gene (PMID 28505145)
- [Genistein co-treated with Methoxychlor] results in decreased expression of KCNJ12 mRNA (PMID 21782745)
- [bisphenol A co-treated with Genistein] results in increased methylation of KCNMB4 gene (PMID 28505145)
- [Genistein co-treated with Diethylhexyl Phthalate] results in decreased expression of KHDRBS2 mRNA (PMID 36674726)
- [bisphenol A co-treated with Genistein] results in increased methylation of KIF26B gene (PMID 28505145)
- [bisphenol A co-treated with Genistein] results in increased methylation of KISS1 gene (PMID 28505145)
- [Diethylhexyl Phthalate co-treated with Genistein] results in decreased expression of KIT mRNA (PMID 25031359)
- [Diethylhexyl Phthalate co-treated with Genistein] results in increased expression of KITLG mRNA (PMID 32533902)
- [Genistein co-treated with Diethylhexyl Phthalate] results in increased expression of KLHL13 mRNA (PMID 36674726)
- [Genistein co-treated with vinclozolin] results in increased expression of KRT17 mRNA (PMID 23160963)
- [bisphenol A co-treated with Genistein] results in increased methylation of KRT24 gene (PMID 28505145)
- [bisphenol A co-treated with Genistein] results in increased methylation of KRT25 gene (PMID 28505145)
- [bisphenol A co-treated with Genistein] results in increased methylation of KRT26 gene (PMID 28505145)
- [bisphenol A co-treated with Genistein] results in increased methylation of KRT27 gene (PMID 28505145)
- [bisphenol A co-treated with Genistein] results in increased methylation of KRT28 gene (PMID 28505145)
- [bisphenol A co-treated with Genistein] results in increased methylation of KRT31 gene (PMID 28505145)
- [bisphenol A co-treated with Genistein] results in increased methylation of KRT33A gene (PMID 28505145)
- [bisphenol A co-treated with Genistein] results in increased methylation of KRT33B gene (PMID 28505145)
- [bisphenol A co-treated with Genistein] results in increased methylation of KRT34 gene (PMID 28505145)
- [Genistein co-treated with Diethylhexyl Phthalate] results in decreased expression of KRT86 mRNA (PMID 36674726)
- [Genistein co-treated with Diethylhexyl Phthalate] results in decreased expression of KRTAP10-7 mRNA (PMID 36674726)
- [bisphenol A co-treated with Genistein] results in increased methylation of LCT gene (PMID 28505145)
- [bisphenol A co-treated with Genistein] results in increased methylation of LDHD gene (PMID 28505145)
- [Genistein co-treated with Diethylhexyl Phthalate] results in decreased expression of LDOC1 mRNA (PMID 36674726)
- [bisphenol A co-treated with Genistein] results in decreased methylation of LENG1 gene (PMID 28505145)
- [bisphenol A co-treated with Genistein] results in decreased methylation of LFNG gene (PMID 28505145)
- [Genistein co-treated with Methoxychlor] results in decreased expression of LHCGR mRNA (PMID 21782745)
- [bisphenol A co-treated with Genistein] results in increased methylation of LHFPL6 gene (PMID 28505145)
- [Genistein co-treated with Methoxychlor] results in increased expression of LHX5 mRNA (PMID 21782745)
- [Diethylhexyl Phthalate co-treated with Genistein] results in increased expression of LIF mRNA (PMID 32533902)
- [Genistein co-treated with Diethylhexyl Phthalate] results in increased expression of LMNB2 mRNA (PMID 36674726)
- [bisphenol A co-treated with Genistein] results in increased methylation of LMX1A gene (PMID 28505145)
- [Diethylhexyl Phthalate co-treated with Genistein] results in increased expression of LOX mRNA (PMID 32533902)
- [bisphenol A co-treated with Genistein] results in increased methylation of LRRC52 gene (PMID 28505145)
- [Genistein co-treated with Methoxychlor] results in decreased expression of LTBP1 mRNA (PMID 21782745)
- [Diethylhexyl Phthalate co-treated with Genistein] results in increased expression of MACF1 mRNA (PMID 32533902)
- [Genistein co-treated with Methoxychlor] results in increased expression of MAL mRNA (PMID 21782745)
- [bisphenol A co-treated with Genistein] results in increased methylation of MANBAL gene (PMID 28505145)
- [Genistein co-treated with Methoxychlor] results in increased expression of MAP2K5 mRNA (PMID 21782745)
- [Diethylhexyl Phthalate co-treated with Genistein] results in increased expression of MAP3K7 mRNA (PMID 32533902)
- [Genistein co-treated with Methoxychlor] results in decreased expression of MAPK1 mRNA (PMID 16443925)
- Genistein inhibits the reaction [Capsaicin results in increased phosphorylation of MAPK1 protein] (PMID 15385614)
- Genistein inhibits the reaction [Galactosamine results in increased phosphorylation of MAPK1 protein] (PMID 25620059)
- Genistein inhibits the reaction [lead acetate results in increased phosphorylation of MAPK1 protein] (PMID 26797587)
- Genistein inhibits the reaction [lipoteichoic acid results in increased phosphorylation of MAPK1 protein] (PMID 20685402)
- [bisphenol A co-treated with Genistein] results in increased methylation of MAPK10 gene (PMID 28505145)
- [Genistein co-treated with Methoxychlor] results in increased expression of MAPK10 mRNA (PMID 21782745)
- [Folic Acid co-treated with Genistein] inhibits the reaction [amyloid beta-protein (31-35) results in increased expression of MAPK14 mRNA] (PMID 21205217)
- Genistein inhibits the reaction [amyloid beta-protein (31-35) results in increased expression of MAPK14 mRNA] (PMID 21205217)
- [Genistein co-treated with Methoxychlor] results in decreased expression of MAPK3 mRNA (PMID 16443925)
- Genistein inhibits the reaction [Capsaicin results in increased phosphorylation of MAPK3 protein] (PMID 15385614)
- Genistein inhibits the reaction [Galactosamine results in increased phosphorylation of MAPK3 protein] (PMID 25620059)
- Genistein inhibits the reaction [lead acetate results in increased phosphorylation of MAPK3 protein] (PMID 26797587)
- Genistein inhibits the reaction [lipoteichoic acid results in increased phosphorylation of MAPK3 protein] (PMID 20685402)
- [bisphenol A co-treated with Genistein] results in decreased methylation of MAPRE3 gene (PMID 28505145)
- [bisphenol A co-treated with Genistein] results in increased methylation of MAPT gene (PMID 28505145)
- [Diethylhexyl Phthalate co-treated with Genistein] results in decreased expression of MAPT mRNA (PMID 32533902)
- [bisphenol A co-treated with Genistein] results in increased methylation of MB gene (PMID 28505145)
- [bisphenol A co-treated with Genistein] results in decreased methylation of MBOAT7 gene (PMID 28505145)
- [Genistein co-treated with Methoxychlor] results in decreased expression of MBP mRNA (PMID 21782745)
- [bisphenol A co-treated with Genistein] results in increased methylation of MCM6 gene (PMID 28505145)
- [bisphenol A co-treated with Genistein] results in increased methylation of MCPT10 gene (PMID 28505145)
- [bisphenol A co-treated with Genistein] results in increased methylation of MED27 gene (PMID 28505145)
- [bisphenol A co-treated with Genistein] results in decreased methylation of MEP1B gene (PMID 28505145)
- [Genistein co-treated with Methoxychlor] results in decreased expression of MGST1 mRNA (PMID 21782745)
- [bisphenol A co-treated with Genistein] results in increased methylation of MGST3 gene (PMID 28505145)
- [bisphenol A co-treated with Genistein] results in increased methylation of MIR1188 gene (PMID 28505145)
- [bisphenol A co-treated with Genistein] results in increased methylation of MIR127 gene (PMID 28505145)
- [bisphenol A co-treated with Genistein] results in increased methylation of MIR136 gene (PMID 28505145)
- [bisphenol A co-treated with Genistein] results in increased methylation of MIR141 gene (PMID 28505145)
- [bisphenol A co-treated with Genistein] results in increased methylation of MIR200C gene (PMID 28505145)
- [bisphenol A co-treated with Genistein] results in increased methylation of MIR337 gene (PMID 28505145)
- [bisphenol A co-treated with Genistein] results in increased methylation of MIR3576 gene (PMID 28505145)
- [bisphenol A co-treated with Genistein] results in increased methylation of MIR370 gene (PMID 28505145)
- [bisphenol A co-treated with Genistein] results in increased methylation of MIR431 gene (PMID 28505145)
- [bisphenol A co-treated with Genistein] results in increased methylation of MIR433 gene (PMID 28505145)
- [bisphenol A co-treated with Genistein] results in increased methylation of MIR434 gene (PMID 28505145)
- [bisphenol A co-treated with Genistein] results in increased methylation of MIR448 gene (PMID 28505145)
- [bisphenol A co-treated with Genistein] results in increased methylation of MIR493 gene (PMID 28505145)
- [bisphenol A co-treated with Genistein] results in increased methylation of MIR540 gene (PMID 28505145)
- [bisphenol A co-treated with Genistein] results in increased methylation of MIR665 gene (PMID 28505145)
- [bisphenol A co-treated with Genistein] results in increased methylation of MIR673 gene (PMID 28505145)
- [bisphenol A co-treated with Genistein] results in increased methylation of MIR770 gene (PMID 28505145)
- Isoflavones inhibits the reaction [Genistein results in increased expression of MKI67 mRNA] (PMID 20381596)
- [bisphenol A co-treated with Genistein] results in increased methylation of MKLN1 gene (PMID 28505145)
- [Genistein co-treated with Methoxychlor] results in increased expression of MMP10 mRNA (PMID 21782745)
- Genistein inhibits the reaction [Ethanol results in decreased expression of MMP2 mRNA] (PMID 23274713)
- [Diethylhexyl Phthalate co-treated with Genistein] results in decreased expression of MMP9 mRNA (PMID 32533902)
- Genistein inhibits the reaction [Ethanol results in increased expression of MPO protein] (PMID 23274713)
- Genistein inhibits the reaction [Trinitrobenzenesulfonic Acid results in increased activity of MPO protein] (PMID 19234664)
- [Diethylhexyl Phthalate co-treated with Genistein] results in increased expression of MSH2 mRNA (PMID 32533902)
- [Genistein co-treated with Methoxychlor] results in decreased expression of MSH2 mRNA (PMID 21782745)
- [Diethylhexyl Phthalate co-treated with Genistein] results in decreased expression of MT1 mRNA (PMID 32533902)
- [Genistein co-treated with vinclozolin] results in increased expression of MYLK2 mRNA (PMID 23160963)
- bisphenol A inhibits the reaction [Genistein results in decreased expression of NCOA2 protein] (PMID 24884420)
- Genistein inhibits the reaction [bisphenol A results in increased expression of NCOA2 protein] (PMID 24884420)
- bisphenol A inhibits the reaction [Genistein results in decreased expression of NCOA3 protein] (PMID 24884420)
- Genistein inhibits the reaction [bisphenol A results in increased expression of NCOA3 protein] (PMID 24884420)
- [Diethylhexyl Phthalate co-treated with Genistein] results in decreased expression of NDRG1 mRNA (PMID 32533902)
- [bisphenol A co-treated with Genistein] results in decreased methylation of NDRG3 gene (PMID 28505145)
- [bisphenol A co-treated with Genistein] results in increased methylation of NDUFA13 gene (PMID 28505145)
- [bisphenol A co-treated with Genistein] results in decreased methylation of NDUFC2 gene (PMID 28505145)
- [bisphenol A co-treated with Genistein] results in increased methylation of NECAP2 gene (PMID 28505145)
- Genistein inhibits the reaction [Diethylhexyl Phthalate results in decreased expression of NFE2L2 mRNA] (PMID 29328408)
- Genistein inhibits the reaction [Diethylhexyl Phthalate results in decreased expression of NFE2L2 protein] (PMID 29328408)
- Genistein inhibits the reaction [lead acetate results in decreased expression of NFE2L2 protein] (PMID 26797587)
- Genistein inhibits the reaction [mono-(2-ethylhexyl)phthalate results in decreased expression of NFE2L2 mRNA] (PMID 29259978)
- Genistein inhibits the reaction [mono-(2-ethylhexyl)phthalate results in decreased expression of NFE2L2 protein] (PMID 29259978)
- [bisphenol A co-treated with Genistein] results in decreased methylation of NFIL3 gene (PMID 28505145)
- [Genistein co-treated with Methoxychlor] results in decreased expression of NGF mRNA (PMID 21782745)
- [Genistein co-treated with vinclozolin] results in decreased expression of NGF mRNA (PMID 22317923)
- [Genistein co-treated with vinclozolin] results in increased expression of NGF mRNA (PMID 23410115)
- [bisphenol A co-treated with Genistein] results in decreased methylation of NHP2 gene (PMID 28505145)
- [bisphenol A co-treated with Genistein] results in increased methylation of NHP2 gene (PMID 28505145)
- [Diethylhexyl Phthalate co-treated with Genistein] results in decreased expression of NKX2-3 mRNA (PMID 32533902)
- [bisphenol A co-treated with Genistein] results in decreased methylation of NMNAT1 gene (PMID 28505145)
- [bisphenol A co-treated with Genistein] results in increased methylation of NMU gene (PMID 28505145)
- Genistein inhibits the reaction [Galactosamine results in increased expression of NOS2 protein] (PMID 25620059)
- [bisphenol A co-treated with Genistein] results in increased methylation of NOVA1 gene (PMID 28505145)
- [bisphenol A co-treated with Genistein] results in increased methylation of NPY1R gene (PMID 28505145)
- [Diethylhexyl Phthalate co-treated with Genistein] results in increased expression of NQO1 mRNA (PMID 32533902)
- Genistein inhibits the reaction [Diethylhexyl Phthalate results in increased expression of NQO1 mRNA] (PMID 26316063)
- [Genistein co-treated with Diethylhexyl Phthalate] results in decreased expression of NR0B2 mRNA (PMID 36674726)
- [Diethylhexyl Phthalate co-treated with Genistein] results in increased expression of NR3C1 mRNA (PMID 32533902)
- Decitabine inhibits the reaction [[Genistein co-treated with daidzein co-treated with glycitin co-treated with genistin co-treated with daidzin co-treated with glycitein] results in decreased expression of NR5A1 mRNA] (PMID 28964809)
- [Genistein co-treated with daidzein co-treated with glycitin co-treated with genistin co-treated with daidzin co-treated with glycitein] results in decreased expression of NR5A1 mRNA (PMID 28964809)
- [Genistein co-treated with daidzein co-treated with glycitin co-treated with genistin co-treated with daidzin co-treated with glycitein] results in decreased expression of NR5A1 protein (PMID 28964809)
- [Genistein co-treated with daidzein co-treated with glycitin co-treated with genistin co-treated with daidzin co-treated with glycitein] results in increased methylation of NR5A1 promoter (PMID 28964809)
- [Genistein co-treated with Methoxychlor] results in increased expression of NRAS mRNA (PMID 21782745)
- [bisphenol A co-treated with Genistein] results in increased methylation of NRBF2 gene (PMID 28505145)
- [bisphenol A co-treated with Genistein] results in increased methylation of NRXN1 gene (PMID 28505145)
- [Genistein co-treated with Diethylhexyl Phthalate] results in increased expression of NSF mRNA (PMID 36674726)
- [bisphenol A co-treated with Genistein] results in increased methylation of NTNG2 gene (PMID 28505145)
- [bisphenol A co-treated with Genistein] results in increased methylation of NUDT7 gene (PMID 28505145)
- [bisphenol A co-treated with Genistein] results in increased methylation of OARD1 gene (PMID 28505145)
- [Genistein co-treated with Methoxychlor] results in decreased expression of OPRL1 mRNA (PMID 21782745)
- [Genistein co-treated with vinclozolin] results in increased expression of OPRPN mRNA (PMID 29863768)
- [bisphenol A co-treated with Genistein] results in decreased methylation of OR1F26 gene (PMID 28505145)
- [bisphenol A co-treated with Genistein] results in decreased methylation of OR1F27 gene (PMID 28505145)
- [bisphenol A co-treated with Genistein] results in decreased methylation of OR1F34 gene (PMID 28505145)
- [Genistein co-treated with Diethylhexyl Phthalate] results in decreased expression of OR2H1 mRNA (PMID 36674726)
- [Genistein co-treated with Methoxychlor] results in decreased expression of OR7D11B-PS1 mRNA (PMID 21782745)
- [bisphenol A co-treated with Genistein] results in decreased methylation of OSCAR gene (PMID 28505145)
- [Genistein co-treated with Methoxychlor] results in decreased expression of P2RY1 mRNA (PMID 21782745)
- [Genistein co-treated with Diethylhexyl Phthalate] results in increased expression of P4HA1 mRNA (PMID 36674726)
- Genistein inhibits the reaction [lysophosphatidic acid results in increased activity of PAK1 protein] (PMID 11855845)
- Genistein inhibits the reaction [bisphenol A results in decreased cleavage of PARP1 protein] (PMID 24884420)
- [Diethylhexyl Phthalate co-treated with Genistein] results in decreased expression of PAX5 mRNA (PMID 32533902)
- Genistein inhibits the reaction [Diethylhexyl Phthalate results in increased expression of PCNA mRNA] (PMID 26316063)
- [Genistein co-treated with Methoxychlor] results in increased expression of PDAP1 mRNA (PMID 21782745)
- [Genistein co-treated with Methoxychlor] results in decreased expression of PDGFA mRNA (PMID 21782745)
- [Diethylhexyl Phthalate co-treated with Genistein] results in decreased expression of PDGFRA mRNA (PMID 25031359)
- [Diethylhexyl Phthalate co-treated with Genistein] results in decreased expression of PDGFRA protein (PMID 25031359)
- [bisphenol A co-treated with Genistein] results in decreased methylation of PDGFRB gene (PMID 28505145)
- [bisphenol A co-treated with Genistein] results in increased methylation of PDGFRB gene (PMID 28505145)
- [Diethylhexyl Phthalate co-treated with Genistein] results in increased expression of PELI1 mRNA (PMID 32533902)
- [Diethylhexyl Phthalate co-treated with Genistein] results in increased expression of PFN2 mRNA (PMID 32533902)
- [bisphenol A co-treated with Genistein] results in increased methylation of PGAM2 gene (PMID 28505145)
- [bisphenol A co-treated with Genistein] results in decreased methylation of PGM5 gene (PMID 28505145)
- [Genistein co-treated with vinclozolin] affects the expression of PGR mRNA (PMID 23410115)
- Genistein inhibits the reaction [Estradiol affects the expression of PGR mRNA] (PMID 17049845)
- [Methoxychlor co-treated with Genistein] results in increased expression of PGR protein (PMID 11896288)
- [bisphenol A co-treated with Genistein] results in increased methylation of PHAF1 gene (PMID 28505145)
- [Genistein co-treated with Methoxychlor] results in increased expression of PHB1 mRNA (PMID 21782745)
- [bisphenol A co-treated with Genistein] results in increased methylation of PHB2 gene (PMID 28505145)
- [Genistein co-treated with Methoxychlor] results in increased expression of PHKG1 mRNA (PMID 21782745)
- [bisphenol A co-treated with Genistein] affects the methylation of PHYKPL gene (PMID 28505145)
- [Genistein co-treated with Methoxychlor] results in increased expression of PI4KB mRNA (PMID 21782745)
- [bisphenol A co-treated with Genistein] results in increased methylation of PIK3CD gene (PMID 28505145)
- [bisphenol A co-treated with Genistein] results in increased methylation of PIK3R4 gene (PMID 28505145)
- [Diethylhexyl Phthalate co-treated with Genistein] results in increased expression of PIP5K1A mRNA (PMID 32533902)
- [Genistein co-treated with Diethylhexyl Phthalate] results in decreased expression of PKMYT1 mRNA (PMID 36674726)
- [Genistein co-treated with Methoxychlor] results in increased expression of PLA2G2C mRNA (PMID 21782745)
- [Genistein co-treated with Methoxychlor] results in increased expression of PLAU mRNA (PMID 21782745)
- [Genistein co-treated with Methoxychlor] results in decreased expression of PLCG1 mRNA (PMID 21782745)
- Genistein inhibits the reaction [Hydrogen Peroxide results in increased phosphorylation of and results in increased activity of PLD1 protein] (PMID 15150437)
- [bisphenol A co-treated with Genistein] results in increased methylation of PLXDC1 gene (PMID 28505145)
- [Genistein co-treated with Methoxychlor] results in decreased expression of PNOC mRNA (PMID 21782745)
- [bisphenol A co-treated with Genistein] results in increased methylation of POLM gene (PMID 28505145)
- 2-chloro-5-nitrobenzanilide inhibits the reaction [Genistein results in increased activity of PPARG protein] (PMID 19903033)
- bisphenol A diglycidyl ether inhibits the reaction [Genistein results in increased activity of PPARG protein] (PMID 19903033)
- Genistein inhibits the reaction [Dietary Fats results in increased expression of PPARG mRNA] (PMID 27171397)
- Genistein inhibits the reaction [Dietary Fats results in increased expression of PPARG protein] (PMID 27171397)
- [bisphenol A co-treated with Genistein] results in increased methylation of PPIB gene (PMID 28505145)
- [bisphenol A co-treated with Genistein] results in increased methylation of PRIM2 gene (PMID 28505145)
- Genistein inhibits the reaction [lead acetate results in increased phosphorylation of PRKCA protein] (PMID 26797587)
- Genistein inhibits the reaction [AICA ribonucleotide results in increased activity of PRKCZ protein] (PMID 11978788)
- [bisphenol A co-treated with Genistein] results in increased methylation of PRL3A1 gene (PMID 28505145)
- [bisphenol A co-treated with Genistein] results in increased methylation of PRL3B1 gene (PMID 28505145)
- [bisphenol A co-treated with Genistein] results in increased methylation of PRL3C1 gene (PMID 28505145)
- [Genistein co-treated with Methoxychlor] results in decreased expression of PRMT1 mRNA (PMID 21782745)
- [Diethylhexyl Phthalate co-treated with Genistein] results in decreased expression of PROK1 mRNA (PMID 32533902)
- [Genistein co-treated with vinclozolin] results in increased expression of PROL1 mRNA (PMID 23410115)
- [Diethylhexyl Phthalate co-treated with Genistein] results in increased expression of PRPS1 mRNA (PMID 25031359)
- [bisphenol A co-treated with Genistein] results in increased methylation of PRR5 gene (PMID 28505145)
- [bisphenol A co-treated with Genistein] results in decreased methylation of PRSS27 gene (PMID 28505145)
- Genistein inhibits the reaction [Aluminum Chloride results in decreased expression of PSEN2 mRNA] (PMID 28552514)
- [Genistein co-treated with Methoxychlor] results in increased expression of PSMA2 mRNA (PMID 21782745)
- [Genistein co-treated with Methoxychlor] results in increased expression of PSMA3 mRNA (PMID 21782745)
- [Genistein co-treated with Methoxychlor] results in decreased expression of PSMB1 mRNA (PMID 21782745)
- [Genistein co-treated with Methoxychlor] results in decreased expression of PSMB8 mRNA (PMID 21782745)
- [bisphenol A co-treated with Genistein] results in increased methylation of PSTPIP2 gene (PMID 28505145)
- [Genistein co-treated with Capsaicin] inhibits the reaction [Tetradecanoylphorbol Acetate results in increased expression of PTGS2 protein] (PMID 19723084)
- Genistein inhibits the reaction [Galactosamine results in increased expression of PTGS2 protein] (PMID 25620059)
- Genistein inhibits the reaction [Tetradecanoylphorbol Acetate results in increased expression of PTGS2 protein] (PMID 19723084)
- Genistein inhibits the reaction [Trinitrobenzenesulfonic Acid results in increased expression of PTGS2 mRNA] (PMID 19234664)
- Genistein inhibits the reaction [Trinitrobenzenesulfonic Acid results in increased expression of PTGS2 protein] (PMID 19234664)
- [Genistein co-treated with Methoxychlor] results in increased expression of PTPN11 mRNA (PMID 21782745)
- [bisphenol A co-treated with Genistein] results in increased methylation of PTPN14 gene (PMID 28505145)
- [Diethylhexyl Phthalate co-treated with Genistein] results in increased expression of PTPN2 mRNA (PMID 32533902)
- [Diethylhexyl Phthalate co-treated with Genistein] results in increased expression of PTPRJ mRNA (PMID 32533902)
- [Genistein co-treated with Methoxychlor] results in decreased expression of PTPRN mRNA (PMID 21782745)
- [Genistein co-treated with Methoxychlor] results in increased expression of PTPRN2 mRNA (PMID 21782745)
- [bisphenol A co-treated with Genistein] results in increased methylation of PTPRT gene (PMID 28505145)
- [Genistein co-treated with Methoxychlor] results in increased expression of PTPRV mRNA (PMID 21782745)
- [Genistein co-treated with vinclozolin] results in increased expression of PVALB mRNA (PMID 23160963)
- [Genistein co-treated with vinclozolin] results in increased expression of PYGM mRNA (PMID 23160963)
- [Genistein co-treated with Methoxychlor] results in increased expression of RAB14 mRNA (PMID 21782745)
- [Genistein co-treated with Methoxychlor] results in increased expression of RAB15 mRNA (PMID 21782745)
- [Genistein co-treated with Methoxychlor] results in increased expression of RAB2A mRNA (PMID 21782745)
- [Genistein co-treated with Methoxychlor] results in decreased expression of RAB38 mRNA (PMID 21782745)
- [bisphenol A co-treated with Genistein] results in increased methylation of RAB4A gene (PMID 28505145)
- [Genistein co-treated with Methoxychlor] results in decreased expression of RALGDS mRNA (PMID 21782745)
- [Diethylhexyl Phthalate co-treated with Genistein] results in increased expression of RAPGEF4 mRNA (PMID 32533902)
- [Diethylhexyl Phthalate co-treated with Genistein] results in increased expression of RASGEF1C mRNA (PMID 25031359)
- [bisphenol A co-treated with Genistein] results in increased methylation of RBFOX2 gene (PMID 28505145)
- [bisphenol A co-treated with Genistein] results in increased methylation of RBL1 gene (PMID 28505145)
- [bisphenol A co-treated with Genistein] results in decreased methylation of RBM22 gene (PMID 28505145)
- [bisphenol A co-treated with Genistein] results in increased methylation of RCAN2 gene (PMID 28505145)
- [bisphenol A co-treated with Genistein] results in increased methylation of RCVRN gene (PMID 28505145)
